Curated chemical-gene interactions, Comparative Toxicogenomics Database
Organism: Ovis aries

Effects on cell and tissue processes:
- the compound inhibits the reaction [[bisphenol A results in decreased myotube differentiation] which results in decreased expression of and results in decreased phosphorylation of AKT1 protein], in Umbilical Cord, Mesenchymal Stem Cells, Cells, Cultured (PMID 39083871)
- the compound inhibits the reaction [[bisphenol A results in decreased myotube differentiation] which results in decreased expression of and results in decreased phosphorylation of IGF1R protein], in Umbilical Cord, Mesenchymal Stem Cells, Cells, Cultured (PMID 39083871)
- the compound inhibits the reaction [[bisphenol A results in decreased myotube differentiation] which results in decreased expression of and results in decreased phosphorylation of RHOA protein], in Umbilical Cord, Mesenchymal Stem Cells, Cells, Cultured (PMID 39083871)
- neohesperidin promotes the reaction [the compound inhibits the reaction [[bisphenol A results in decreased myotube differentiation] which results in decreased expression of and results in decreased phosphorylation of AKT1 protein]], in Umbilical Cord, Mesenchymal Stem Cells, Cells, Cultured (PMID 39083871)
- neohesperidin promotes the reaction [the compound inhibits the reaction [[bisphenol A results in decreased myotube differentiation] which results in decreased expression of and results in decreased phosphorylation of IGF1R protein]], in Umbilical Cord, Mesenchymal Stem Cells, Cells, Cultured (PMID 39083871)
- neohesperidin promotes the reaction [the compound inhibits the reaction [[bisphenol A results in decreased myotube differentiation] which results in decreased expression of and results in decreased phosphorylation of RHOA protein]], in Umbilical Cord, Mesenchymal Stem Cells, Cells, Cultured (PMID 39083871)

Compound: MK 2206 (MeSH C548887)
